a tRNA with a 3' CCA end (cpd42007) in ModelSEED biochemistry

Formed in:
- ATP + 2 CTP + a tRNA precursor <=> 3 PPi + a tRNA with a 3' CCA end (rxn48906)
- ATP + a tRNA with a 3' CC end <=> PPi + a tRNA with a 3' CCA end (rxn54779)